DEFB4A
Organism: Homo sapiens

Complexes listed under this subunit:
- DEFB4A x4 [Guide2Pharma, PDB; PMID 10521347; PDB:1fd3, PDB:6cs9, PDB:1fd4]